Type: protein
Organism: Homo sapiens

Targets:
- [this protein] up-regulates IL10RB by binding. PMID 17208301
- [this protein] up-regulates IL22RA1 by binding. PMID 12941475
- [this protein] down-regulates IL22RA2 by binding. PMID 11390453

Regulator: IL22
Identifier: Q9GZX6
Protein name: Interleukin-22